Reaction: NADH + H+ + 2,3-Dichloro-1,4-naphthoquinone <-> NAD+ + 2,3-Dichloro-hydronaphthoquinone (SABIO-RK)

Enterococcus faecalis: NADH peroxidase (EC 1.11.1.1), npr (P37062). Source: Quinone reductase reaction catalyzed by Streptococcus faecalis NADH peroxidase (PMID 7756294).
  - 2,3-Dichloro-1,4-naphthoquinone + NADH + H+ => NAD+ + 2,3-Dichloro-hydronaphthoquinone; rate law Michaelis-Menten; pH 7.5, 25 °C; kcat 2.9 ± 0.7 s^-1, kcat/Km(2,3-Dichloro-1,4-naphthoquinone) 2e+05 ± 6e+04 M^-1 s^-1, Km(2,3-Dichloro-1,4-naphthoquinone) 1.4e-05 ± 4.4e-06 M